Causal activity model. Organism: Mus musculus.

1. activity of Mamdc4 [mutant phenotype: PMID 38787854]
   is causally upstream of or within step 2 (Wnt signaling pathway) [mutant phenotype: PMID 38787854]

2. Wnt signaling pathway
   occurs in: intestine epithelium [PMID 38787854]

3. activity of Mamdc4 [mutant phenotype: PMID 38787854]
   is causally upstream of or within protein localization to nucleus [mutant phenotype: PMID 38787854]

4. activity of Yap1 [direct assay: PMID 38787854]
   occurs in: nucleus [PMID 38787854]
Other statements:
- Mamdc4 (part of Wnt signalosome) [direct assay: PMID 38787854]

Gene products: Mamdc4, Yap1

Model: Mamdc4, Yap1 mouse PMID:38787854